Curated chemical-gene interactions, Comparative Toxicogenomics Database
Organism: Felis catus

The compound results in decreased expression of mRNA:
- IL2 (PMID 22005428)

The compound results in decreased expression of protein:
- ORM1 (PMID 22005428)

Compound: Curcumin (MeSH D003474)
